Extended Kegg Pathway for PI3K-Akt signaling
Transcriptome Analysis of Canine Cutaneous Melanoma and Melanocytoma Reveals a Modulation of Genes Regulating Extracellular Matrix Metabolism and Cell Cycle. Chiara Brachelente, et al. Sci Rep. 2017;7:6386. PMC5526991, Figure 5

The extended Kegg Pathway for PI3K-Akt signaling. Genes activating the ECM-receptor interaction pathway and upstream of the PI3K-Akt molecule are depicted in the rectangle. The genes that were differentially expressed in this study are bold face and red colored.

Candidate Homo sapiens genes, from OCR of the figure and alias matching: BAD, PTEN, CHAD, LAMC3, COL9A3, COL9A2, COL9A1, COMP, FN1, LAMA1, LAMB4, IBSP, LAMA3, LAMA2, TNC, LAMB2, LAMB3, LAMC2, LAMB1, THBS2, THBS1, TNN, RELN, THBS3, SPP1, MDM2, THBS4, TNR, TNXB, VWF, VTN
